Pathway figure: Ingenuity pathway analysis (IPA)
Paper: Sex-Specific Regulation of Gene Expression Networks by Surfactant Protein A (SP-A) Variants in Alveolar Macrophages in Response to Klebsiella pneumoniae. Nithyananda Thorenoor, et al. Front Immunol. 2020;11:1290. PMC7326812, F5
Automatic matches of the figure's words to Homo sapiens gene names (unchecked): TNF, TP53, HCAR2, ANGEL2, MAFB, PTAFR, MECOM, ETS2, TEF, HNF1A, KLF9, PPARA

Caption: Ingenuity pathway analysis (IPA). The diagram depicts biological networks of genes whose expression was ≥2-fold (shown in color) in the AMs of SP-A2 (1A0) males vs. females at the 6 h post-infection time point. The diagram shows reported direct (solid lines) and indirect (dashed lines) interactions for these genes. (Left) genes and pathways in male mice; (Right) genes and pathways in female mice. Each gene or group of genes is represented as a node. Molecules that are significantly altered ≥2 are represented as node in red. Node shapes represent functional classes of gene products: Square for cytokines, Concentric (double) circle for complex/group, Diamonds for enzymes and peptidases, Ovals for transcription regulators and transmembrane receptors, Triangle for phosphatases and kinases, Rectangles for ligand-dependent nuclear receptors, G-protein coupled receptors, and ion channels, Trapezoids for transporters and microRNAs.
